Pathway figure: Benzo(a)pyrene and cardiovascular diseases: An overview of pre-clinical studies focused on the underlying molecular mechanism
Paper: Benzo(a)pyrene and cardiovascular diseases: An overview of pre-clinical studies focused on the underlying molecular mechanism. Chenghao Fu, et al. Front Nutr. 2022;9:978475. PMC9386258, F1
Automatic matches of the figure's words to Homo sapiens gene names (unchecked): AIP, AHR, ARNT, CYP1A1, ICAM1, IL1B, IL6, CDH13, MMP3, CYP1B1, VCAM1, MT-CO2
Automatic matches of the figure's words to Mus musculus gene names (unchecked): Aip, Ahr, 106821731, Arnt, Cyp1a1, wd, Icam1, Il1b, Il6, Cdh13, Mmp3, Cyp1b1, Vcam1, mt-Co2

Caption: Schematic representation of the molecular mechanism of BaP exposure-induced CVDs. Numerous pieces of evidence show that the caveolin-1 can facilitate entry of the BaP into vessel-wall cells. The AhR complex is translocated into nuclear after binding with intracellular BaP. And then the BaP-AhR complex could activate the AhR/ARNT/XRE, MEK/c-Jun, and MAPK/NF-kB/AP-1 signaling pathway which can up-regulate the gene of CYPs, cell adhesion molecules, pro-inflammatory factors, and peroxidase. Besides, the activated CYP1A1 actually increased the metabolism of BaP into BPDE, which can form DNA adducts and induce mutation. As a result, BaP exposure increases the ECs dysfunction and VSMC phenotypic switch which accelerates the pathological progress of CVDs.
